Decrease, circulating testosterone levels leads to Malformation, Male reproductive tract
Key event relationship 3205, AOP-Wiki
Upstream event: Decrease, circulating testosterone levels
Downstream event: Malformation, Male reproductive tract

Taxa (evidence): human (high), rat (high), mice (low)

Part of:
- PPARα activation in utero leading to impaired fertility in males (AOP 18)

Description:
Male sexual differentiation in general depends on testosterone (T), dihydrotestosterone (DHT), and the expression of androgen receptors by target cells (Manson and Carr 2003). Disturbances in the balance of this endocrine system by either endogenous or exogenous factors may lead to male reproductive tract, malformations (e.g. hypospadias, cryptorchidism). Reduction in T levels during foetal development subsequently lower levels of its metabolite DHT lead also to impaired growth of the perineum with reduced anogential distance (AGD) (Bowman et al. 2003).

Biological plausibility:
Hypospadias
The role of foetal androgens (T and DHT) is crucial for the development of the male reproductive tract especially during the first trimester of pregnancy. Androgens regulate masculinization of external genitalia. T is necessary for stabilization and differentiation of the Wolffian structures (e.g., the epididymis, vas deferens and seminal vesicles) and also for normal development of the foetal testes; DHT, produced locally from testosterone, is required for normal development of the genital tubercle and urogenital sinus into the external genitalia and prostate (Murashima et al. 2015). Therefore any defects in androgen biosynthesis, metabolism or action during development can cause hypospadias (Rey et al. 2005). The environmental factors with anti-androgenic activity may alter the complex regulation of male sex differentiation during foetal life (Kalfa et al., 2008). Although the cause in most cases is unknown, hypospadias has been associated with aberrant androgen signalling during development (Wolf et al. 1999). The aetiology of this frequent malformation has not been elucidated despite intensive investigation (Kalfa, Philibert, and Sultan 2009). Hypospadias thus appears at the crossroads of genetic, endocrine and environmental mechanisms (Kalfa, Philibert, and Sultan 2009).
Anogential distance (AGD)
The anogenital distance (AGD) is a sexual dimorphism that results from the sex difference in foetal androgen (DHT) levels (Rhees et al., 1997). The AGD is a marker of perineal growth and caudal migration of the genital tubercle. It is androgen-dependent in male rodents (Bowman et al. 2003). During development, androgens stimulate the growth of the perineal region between the sex papilla and the anus, resulting in an increased AGD in male offspring (Bowman et al. 2003). The AGD, is believed to be a biomarker of prenatal androgen exposure in many species, and in humans it has been associated with several adverse reproductive health outcomes in adults. AGD reflects foetal androgen exposure only within a discrete masculinization programming window (MPW), during which development of male reproductive organs is taking place (Wolf et al. 1999), (Macleod et al. 2010).
Cryptorchidism
Undescended testis (UDT), also called cryptorchidism, is the most frequent congenital malformation in males, occurring in 2–5% of full-term male births (Hadziselimovic 2002) (Brucker-Davis et al. 2008). Testosterone and insulin-like peptide 3 (INSL3) are two major Leydig cell hormones that regulate physiological testicular descent during foetal development (Virtanen et al. 2007). Most cases of cryptorchidism remain idiopathic but epidemiological and experimental studies have suggested a role of both genetic and environmental factors. Studies e. g.(Gray et al. 2000) have shown that maternal administration of certain chemicals (phthalate esters) during the critical intrauterine period of sexual differentiation alters development of both androgen- and insl3-dependent tissues. Cryptorchidism is shown to be linked with increased risk of hypofertility and testicular cancer (Fénichel et al. 2015).

Empirical evidence:
Hypospadias
Reduced T production during the male rat development lead to hypospadias (Mylchreest, Cattley, and Foster 1998), (Mylchreest 2000), (Gray et al. 2000), (Parks 2000), (Wilson et al. 2004); this outcome is associated with Leydig cell function.
Anogential distance (AGD)
The decreased AGD has been associated with the perturbation of androgen-mediated development of the reproductive tract in rat males which were exposed to anti-androgens in utero (Wolf et al. 1999), (McIntyre et al. 2000), (McIntyre, Barlow, and Foster 2001). Several studies have demonstrated that exposure to phthalates results in decreased anogenital distance in human males (S. H. Swan et al. 2015), (Bornehag et al. 2015), presumably due to lowered testosterone levels (Suzuki et al. 2012), (Jurewicz and Hanke 2011), (Shanna H Swan et al. 2005), for details see Table 1.
| | | KE: testosterone, reduction | KE: AGD, decreased | |
Compound | Species and strain: Doses: duration, [measurement day] | Effect level | | | Details | References
Phthalates (DEHP) | rat, 0, 10, 30, 100, or 300 mg /kg bw/day : 7- 21 GD, [GD 21] | LOEL=-300 mg /kg bw/day | Testicular testosterone levels, reduction, no change plasma testosterone | | | (Borch et al. 2006)
Phthalates (DEHP) | rat, GD 3- PND 21 | LOEL=750 mg /kg bw/day | | Anogenital distance decreased | Gestational and lactational | (Moore et al. 2001)
Phthalates (DEHP) | rat | LOEL=750 mg /kg bw/day | reduction in T production, and reduced testicular and whole-body T levels in fetal and neonatal male | Anogenital distance decreased | Exposure from (GD) 14 to postnatal day (PND) 3, AGD reduced by 36% in exposed male | (Parks 2000)
Phthalates (DEHP) | rat | LOEL=15 mg /kg bw/day | Decreased testosterone levels | Effects on Sperm production | | (Andrade et al. 2006)
Phthalates (DEHP) | rat | LOEL=5 mg /kg bw/day | | chryptorchidism | | (Andrade et al. 2006)
Phthalates (DEHP) | rat | LOEL=1.215 mg /kg bw/day | Decreased testosterone levels | Effects on Sperm production | | (Andrade et al. 2006)
| | | | | |
Phthalates (DnHP) | rat | LOEL=250 mg /kg bw/day | | Anogenital distance decreased | | (Saillenfait, Gallissot, and Sabaté 2009)
Phthalates (DEHP) | rat | LOEL=300 mg/kg/day | | Anogenital distance decreased | | (Jarfelt et al. 2005)
Phthalates (DBP) | rat | LOEL=500 mg/kg/day | | Anogenital distance decreased | throughout pregnancy until postnatal day 20 | (Mylchreest, Cattley, and Foster 1998)
Phthalates dicyclohexyl phthalate (DCHP) | rat | LOEL=6000 ppm | | Anogenital distance decreased | F1 and F2 6000 ppm, and decrease of AGD and appearance of areola mammae were observed in the F1 male 6000 ppm and F2 male receiving doses of 1200 ppm or 6000 ppm. | (Hoshino, Iwai, and Okazaki 2005)
Phthalate (DBP) | rat | LOEL=500 mg/kg/day | intratesticular testosterone levels, reduction (by nearly 90%) | Anogenital distance decreased | GD 12 -20, examinations on GD20 | (Johnson et al. 2011)
Phthalates (MEHP) | Human | | | Anogenital index decreased | Urine concentration of phthalates metabolites MEHP associated with reduced AGI, suggestive association of sum of DEHP metabolites with reduced AGI | (Suzuki et al. 2012),
Phthalates (MEP), (MBP), (MBzP), (MiBP) | human | | | Urinary concentrations of phthalate metabolites inversely related to AGI | 134 boys 2-36 months of age | (Shanna H Swan et al. 2005)
Phthalates (MEHP, MBP) | human | MBP= 78.4 ng/mL* in urine; 85.2 ng/mL* in amniotic fluid MEHP =24.9 ng/mL * in urine; 22.8 ng/mL* in amniotic fluid | | In girls, decreased AGD in relation to amniotic fluid levels of MBP and MEHP. No associations found in boys | Amniotic fluid and urine concentrations of phthalate metabolites | (Huang et al. 2009)
Table 1 Summary of experimental evidence for the KER. Lowest-Observed-Effect-Level (LOEL), Dibutyl phthalate (DBP), diisobutyl phthalate (DiBP), di-n-hexyl phthalate (DnHP), monobutyl phthalate (MBP); Bis(2-ethylhexyl) phthalate (DEHP) mono-(2-ethylhexyl) phthalate (MEHP); monoethyl phthalate (MEP), monobenzyl phthalate (MBzP), monoisobutyl phthalate (MiBP); anogenital index (AGI)-weight normalised index of AGD median.

Uncertainties and inconsistencies:
Hypospadias
Epidemiological studies have demonstrated an association between foetal estrogen exposure and hypospadias (Klip et al. 2002), (Brouwers et al. 2007). However, the molecular mechanism underlying this association is unknown (Wang and Baskin 2008), (Blaschko, Cunha, and Baskin 2012).
Anogential distance (AGD)
Study by Huang et al did not found associations with the phthalates metabolites in the male AGD, however in females in relation to amniotic fluid levels of MBP and MEHP (Huang et al. 2009).

Taxonomic applicability:
Hypospadias
Maternal exposure to estrogenic and antiandrogenic endocrine disrupting compounds has been implicated in increased risk of cryptorchidism and hypospadias in human male offspring without statistical significance (Morales-Suárez-Varela et al. 2011).
AGD
Across numerous species, including humans, AGD is longer in males compared to females; for review see (Barrett et al. 2014).

References:
Andrade, Anderson J M, Simone W Grande, Chris E Talsness, Konstanze Grote, and Ibrahim Chahoud. 2006. “A Dose-Response Study Following in Utero and Lactational Exposure to Di-(2-Ethylhexyl)-Phthalate (DEHP): Non-Monotonic Dose-Response and Low Dose Effects on Rat Brain Aromatase Activity.” Toxicology 227 (3) (October 29): 185–92. doi:10.1016/j.tox.2006.07.022. http://www.ncbi.nlm.nih.gov/pubmed/16949715.
Barrett, Emily S, Lauren E Parlett, J Bruce Redmon, and Shanna H Swan. 2014. “Evidence for Sexually Dimorphic Associations between Maternal Characteristics and Anogenital Distance, a Marker of Reproductive Development.” American Journal of Epidemiology 179 (1) (January 1): 57–66. doi:10.1093/aje/kwt220. http://www.pubmedcentral.nih.gov/articlerender.fcgi?artid=3864710&tool=pmcentrez&rendertype=abstract.
Blaschko, Sarah D, Gerald R Cunha, and Laurence S Baskin. 2012. “Molecular Mechanisms of External Genitalia Development.” Differentiation; Research in Biological Diversity 84 (3) (October): 261–8. doi:10.1016/j.diff.2012.06.003. http://www.pubmedcentral.nih.gov/articlerender.fcgi?artid=3443292&tool=pmcentrez&rendertype=abstract.
Borch, Julie, Stine Broeng Metzdorff, Anne Marie Vinggaard, Leon Brokken, and Majken Dalgaard. 2006. “Mechanisms Underlying the Anti-Androgenic Effects of Diethylhexyl Phthalate in Fetal Rat Testis.” Toxicology 223 (1-2) (June 1): 144–55. doi:10.1016/j.tox.2006.03.015. http://www.sciencedirect.com/science/article/pii/S0300483X0600165X.
Bornehag, Carl-Gustaf, Fredrik Carlstedt, Bo Ag Jönsson, Christian H Lindh, Tina K Jensen, Anna Bodin, Carin Jonsson, Staffan Janson, and Shanna H Swan. 2015. “Prenatal Phthalate Exposures and Anogenital Distance in Swedish Boys.” Environmental Health Perspectives 123 (1) (January): 101–7. doi:10.1289/ehp.1408163. http://www.pubmedcentral.nih.gov/articlerender.fcgi?artid=4286276&tool=pmcentrez&rendertype=abstract.
Bowman, Christopher J, Norman J Barlow, Katie J Turner, Duncan G Wallace, and Paul M D Foster. 2003. “Effects of in Utero Exposure to Finasteride on Androgen-Dependent Reproductive Development in the Male Rat.” Toxicological Sciences : An Official Journal of the Society of Toxicology 74 (2) (August): 393–406. doi:10.1093/toxsci/kfg128. http://www.ncbi.nlm.nih.gov/pubmed/12773767.
Brouwers, Marijn M, Wouter F J Feitz, Luc A J Roelofs, Lambertus A L M Kiemeney, Robert P E de Gier, and Nel Roeleveld. 2007. “Risk Factors for Hypospadias.” European Journal of Pediatrics 166 (7) (July): 671–8. doi:10.1007/s00431-006-0304-z. http://www.ncbi.nlm.nih.gov/pubmed/17103190.
Brucker-Davis, Françoise, Kathy Wagner-Mahler, Isabelle Delattre, Béatrice Ducot, Patricia Ferrari, André Bongain, Jean-Yves Kurzenne, Jean-Christophe Mas, and Patrick Fénichel. 2008. “Cryptorchidism at Birth in Nice Area (France) Is Associated with Higher Prenatal Exposure to PCBs and DDE, as Assessed by Colostrum Concentrations.” Human Reproduction (Oxford, England) 23 (8) (August): 1708–18. doi:10.1093/humrep/den186. http://www.ncbi.nlm.nih.gov/pubmed/18503055.
Eisenberg, Michael L, Tina K Jensen, R Chanc Walters, Niels E Skakkebaek, and Larry I Lipshultz. 2011. “The Relationship between Anogenital Distance and Reproductive Hormone Levels in Adult Men.” The Journal of Urology 187 (2) (February): 594–8. doi:10.1016/j.juro.2011.10.041. http://www.ncbi.nlm.nih.gov/pubmed/22177168.
Fénichel, Patrick, Najiba Lahlou, Patrick Coquillard, Patricia Panaïa-Ferrari, Kathy Wagner-Mahler, and Françoise Brucker-Davis. 2015. “Cord Blood Insulin-like Peptide 3 (INSL3) but Not Testosterone Is Reduced in Idiopathic Cryptorchidism.” Clinical Endocrinology 82 (2) (February): 242–7. doi:10.1111/cen.12500. http://www.ncbi.nlm.nih.gov/pubmed/24826892.
Gray, L E, J Ostby, J Furr, M Price, D N Veeramachaneni, and L Parks. 2000. “Perinatal Exposure to the Phthalates DEHP, BBP, and DINP, but Not DEP, DMP, or DOTP, Alters Sexual Differentiation of the Male Rat.” Toxicological Sciences : An Official Journal of the Society of Toxicology 58 (2) (December): 350–65. http://www.ncbi.nlm.nih.gov/pubmed/11099647.
Hadziselimovic, F. 2002. “Cryptorchidism, Its Impact on Male Fertility.” European Urology 41 (2) (February): 121–3. http://www.ncbi.nlm.nih.gov/pubmed/12074397. Hoshino, Nobuhito, Mayumi Iwai, and Yoshimasa Okazaki. 2005. “A Two-Generation Reproductive Toxicity Study of Dicyclohexyl Phthalate in Rats.” The Journal of Toxicological Sciences 30 Spec No (December): 79–96. http://www.ncbi.nlm.nih.gov/pubmed/16641545.
Huang, Po-Chin, Pao-Lin Kuo, Yen-Yin Chou, Shio-Jean Lin, and Ching-Chang Lee. 2009. “Association between Prenatal Exposure to Phthalates and the Health of Newborns.” Environment International 35 (1) (January): 14–20. doi:10.1016/j.envint.2008.05.012. http://www.ncbi.nlm.nih.gov/pubmed/18640725. Jarfelt, Kirsten, Majken Dalgaard, Ulla Hass, Julie Borch, Helene Jacobsen, and Ole Ladefoged. 2005. “Antiandrogenic Effects in Male Rats Perinatally Exposed to a Mixture of di(2-Ethylhexyl) Phthalate and di(2-Ethylhexyl) Adipate.” Reproductive Toxicology (Elmsford, N.Y.) 19 (4): 505–15. doi:10.1016/j.reprotox.2004.11.005. http://www.ncbi.nlm.nih.gov/pubmed/15749265.
Johnson, Kamin J, Erin N McDowell, Megan P Viereck, and Jessie Q Xia. 2011. “Species-Specific Dibutyl Phthalate Fetal Testis Endocrine Disruption Correlates with Inhibition of SREBP2-Dependent Gene Expression Pathways.” Toxicological Sciences : An Official Journal of the Society of Toxicology 120 (2) (April): 460–74. doi:10.1093/toxsci/kfr020. http://www.pubmedcentral.nih.gov/articlerender.fcgi?artid=3061485&tool=pmcentrez&rendertype=abstract.
Jurewicz, Joanna, and Wojciech Hanke. 2011. “Exposure to Phthalates: Reproductive Outcome and Children Health. A Review of Epidemiological Studies.” International Journal of Occupational Medicine and Environmental Health 24 (2) (June): 115–41. doi:10.2478/s13382-011-0022-2. http://www.ncbi.nlm.nih.gov/pubmed/21594692. Kalfa, Nicolas, Pascal Philibert, and Charles Sultan. 2009. “Is Hypospadias a Genetic, Endocrine or Environmental Disease, or Still an Unexplained Malformation?” International Journal of Andrology 32 (3) (June): 187–97. doi:10.1111/j.1365-2605.2008.00899.x. http://www.ncbi.nlm.nih.gov/pubmed/18637150.
Klip, Helen, Janneke Verloop, Jan D van Gool, Marlies E T A Koster, Curt W Burger, and Flora E van Leeuwen. 2002. “Hypospadias in Sons of Women Exposed to Diethylstilbestrol in Utero: A Cohort Study.” Lancet 359 (9312) (March 30): 1102–7. doi:10.1016/S0140-6736(02)08152-7. http://www.ncbi.nlm.nih.gov/pubmed/11943257.
Macleod, D J, R M Sharpe, M Welsh, M Fisken, H M Scott, G R Hutchison, A J Drake, and S van den Driesche. 2010. “Androgen Action in the Masculinization Programming Window and Development of Male Reproductive Organs.” International Journal of Andrology 33 (2) (April): 279–87. doi:10.1111/j.1365-2605.2009.01005.x. http://www.ncbi.nlm.nih.gov/pubmed/20002220. Manson, Jeanne M, and Michael C Carr. 2003. “Molecular Epidemiology of Hypospadias: Review of Genetic and Environmental Risk Factors.” Birth Defects Research. Part A, Clinical and Molecular Teratology 67 (10) (October): 825–36. doi:10.1002/bdra.10084. http://www.ncbi.nlm.nih.gov/pubmed/14745936.
McIntyre, B S, N J Barlow, and P M Foster. 2001. “Androgen-Mediated Development in Male Rat Offspring Exposed to Flutamide in Utero: Permanence and Correlation of Early Postnatal Changes in Anogenital Distance and Nipple Retention with Malformations in Androgen-Dependent Tissues.” Toxicological Sciences : An Official Journal of the Society of Toxicology 62 (2) (August): 236–49. http://www.ncbi.nlm.nih.gov/pubmed/11452136.
McIntyre, B S, N J Barlow, D G Wallace, S C Maness, K W Gaido, and P M Foster. 2000. “Effects of in Utero Exposure to Linuron on Androgen-Dependent Reproductive Development in the Male Crl:CD(SD)BR Rat.” Toxicology and Applied Pharmacology 167 (2) (September 1): 87–99. doi:10.1006/taap.2000.8998. http://www.ncbi.nlm.nih.gov/pubmed/10964759.
Moore, R W, T A Rudy, T M Lin, K Ko, and R E Peterson. 2001. “Abnormalities of Sexual Development in Male Rats with in Utero and Lactational Exposure to the Antiandrogenic Plasticizer Di(2-Ethylhexyl) Phthalate.” Environmental Health Perspectives 109 (3) (March): 229–37. http://www.pubmedcentral.nih.gov/articlerender.fcgi?artid=1240240&tool=pmcentrez&rendertype=abstract.
Morales-Suárez-Varela, María M, Gunnar V Toft, Morten S Jensen, Cecilia Ramlau-Hansen, Linda Kaerlev, Ane-Marie Thulstrup, Agustín Llopis-González, Jørn Olsen, and Jens P Bonde. 2011. “Parental Occupational Exposure to Endocrine Disrupting Chemicals and Male Genital Malformations: A Study in the Danish National Birth Cohort Study.” Environmental Health : A Global Access Science Source 10 (1) (January): 3. doi:10.1186/1476-069X-10-3. http://www.pubmedcentral.nih.gov/articlerender.fcgi?artid=3033238&tool=pmcentrez&rendertype=abstract.
Murashima, Aki, Satoshi Kishigami, Axel Thomson, and Gen Yamada. 2015. “Androgens and Mammalian Male Reproductive Tract Development.” Biochimica et Biophysica Acta 1849 (2) (February): 163–170. doi:10.1016/j.bbagrm.2014.05.020. http://www.sciencedirect.com/science/article/pii/S1874939914001266.
Mylchreest, Eve. 2000. “Dose-Dependent Alterations in Androgen-Regulated Male Reproductive Development in Rats Exposed to Di(n-Butyl) Phthalate during Late Gestation.” Toxicological Sciences 55 (1) (May 1): 143–151. doi:10.1093/toxsci/55.1.143. http://www.toxsci.oupjournals.org/cgi/doi/10.1093/toxsci/55.1.143.
Mylchreest, Eve, Russell C. Cattley, and Paul M. D. Foster. 1998. “Male Reproductive Tract Malformations in Rats Following Gestational and Lactational Exposure to Di( N -Butyl) Phthalate: An Antiandrogenic Mechanism?” Toxicological Sciences 43 (1) (May 1): 47–60. doi:10.1093/toxsci/43.1.47. http://toxsci.oxfordjournals.org/content/43/1/47.short?rss=1&ssource=mfc.
Parks, L. G. 2000. “The Plasticizer Diethylhexyl Phthalate Induces Malformations by Decreasing Fetal Testosterone Synthesis during Sexual Differentiation in the Male Rat.” Toxicological Sciences 58 (2) (December 1): 339–349. doi:10.1093/toxsci/58.2.339. http://toxsci.oxfordjournals.org/content/58/2/339.abstract.
Rey, Rodolfo A, Ethel Codner, Germán Iñíguez, Patricia Bedecarrás, Romina Trigo, Cecilia Okuma, Silvia Gottlieb, Ignacio Bergadá, Stella M Campo, and Fernando G Cassorla. 2005. “Low Risk of Impaired Testicular Sertoli and Leydig Cell Functions in Boys with Isolated Hypospadias.” The Journal of Clinical Endocrinology and Metabolism 90 (11) (November): 6035–40. doi:10.1210/jc.2005-1306. http://www.ncbi.nlm.nih.gov/pubmed/16131574.
Saillenfait, Anne-Marie, Frédéric Gallissot, and Jean-Philippe Sabaté. 2009. “Differential Developmental Toxicities of Di-N-Hexyl Phthalate and Dicyclohexyl Phthalate Administered Orally to Rats.” Journal of Applied Toxicology : JAT 29 (6) (August): 510–21. doi:10.1002/jat.1436. http://www.ncbi.nlm.nih.gov/pubmed/19391110.
Suzuki, Y, J Yoshinaga, Y Mizumoto, S Serizawa, and H Shiraishi. 2012. “Foetal Exposure to Phthalate Esters and Anogenital Distance in Male Newborns.” International Journal of Andrology 35 (3) (June): 236–44. doi:10.1111/j.1365-2605.2011.01190.x. http://www.ncbi.nlm.nih.gov/pubmed/21696396.
Swan, S. H., S. Sathyanarayana, E. S. Barrett, S. Janssen, F. Liu, R. H. N. Nguyen, and J. B. Redmon. 2015. “First Trimester Phthalate Exposure and Anogenital Distance in Newborns.” Human Reproduction 30 (4) (February 18): 963–72. doi:10.1093/humrep/deu363. http://www.ncbi.nlm.nih.gov/pubmed/25697839.
Swan, Shanna H, Katharina M Main, Fan Liu, Sara L Stewart, Robin L Kruse, Antonia M Calafat, Catherine S Mao, et al. 2005. “Decrease in Anogenital Distance among Male Infants with Prenatal Phthalate Exposure.” Environmental Health Perspectives 113 (8) (August): 1056–61. http://www.pubmedcentral.nih.gov/articlerender.fcgi?artid=1280349&tool=pmcentrez&rendertype=abstract.
Virtanen, Helena E, Dina Cortes, Ewa Rajpert-De Meyts, E Martin Ritzén, Agneta Nordenskjöld, Niels E Skakkebaek, and Jorma Toppari. 2007. “Development and Descent of the Testis in Relation to Cryptorchidism.” Acta Paediatrica (Oslo, Norway : 1992) 96 (5) (May): 622–7. doi:10.1111/j.1651-2227.2007.00244.x. http://www.ncbi.nlm.nih.gov/pubmed/17462055.
Wang, Ming-Hsien, and Laurence S Baskin. 2008. “Endocrine Disruptors, Genital Development, and Hypospadias.” Journal of Andrology 29 (5): 499–505. doi:10.2164/jandrol.108.004945. http://www.ncbi.nlm.nih.gov/pubmed/18497336.
Wilson, Vickie S, Christy Lambright, Johnathan Furr, Joseph Ostby, Carmen Wood, Gary Held, and L Earl Gray. 2004. “Phthalate Ester-Induced Gubernacular Lesions Are Associated with Reduced insl3 Gene Expression in the Fetal Rat Testis.” Toxicology Letters 146 (3) (March 2): 207–15. http://www.ncbi.nlm.nih.gov/pubmed/14687758.
Wolf, C., C. Lambright, P. Mann, M. Price, R. L. Cooper, J. Ostby, and L. E. Gray. 1999. “Administration of Potentially Antiandrogenic Pesticides (procymidone, Linuron, Iprodione, Chlozolinate, P,p’-DDE, and Ketoconazole) and Toxic Substances (dibutyl- and Diethylhexyl Phthalate, PCB 169, and Ethane Dimethane Sulphonate) during Sexual Differen.” Toxicology and Industrial Health 15 (1-2) (February 1): 94–118. doi:10.1177/074823379901500109. http://tih.sagepub.com/content/15/1-2/94.abstract?ijkey=9190cbc3a5effe489f5f27911b833ff5e3f1a689&keytype2=tf_ipsecsha.